homomonoceroid A biosynthetic gene cluster (FunBGCs FBGC00661)

Organism: Aspergillus homomorphus CBS 101889
Core enzymes: TC (SHC/OSC), TC (Pyr4)

Genes, in cluster order
- homoS (BO97DRAFT_451605; XP_025551549.1; 704 aa, -): squalene cyclase HomoS
- homoB (BO97DRAFT_344723; XP_025551548.1; 257 aa, +): terpene cyclase HomoB
- homoM (BO97DRAFT_451599; XP_025551547.1; 469 aa, +): FAD-dependent monooxygenase HomoM

References: PMID 38773118, doi:10.26434/chemrxiv-2023-f0z8n